Arginine deiminase (gene ARCA, UniProt Q1J5Q4, HMDBP12543); also called ADI, Arginine dihydrolase, AD

Organism: Streptococcus pyogenes MGAS10750
EC: 3.5.3.6

Pathways
Arginine biosynthesis (map00220); Biosynthesis of secondary metabolites (map01110); L-arginine degradation via ADI pathway

Associated metabolites
Carbamoyl

Gene Ontology
Biological process: arginine catabolic process to ornithine
Cellular component: cytoplasm
Molecular function: arginine deiminase activity

References
PMID 16636287